Cytochrome P450 2C9 (gene CYP2C9, UniProt P11712, HMDBP01036, locus 10q24); also called (R)-limonene 6-monooxygenase, (S)-limonene 6-monooxygenase, (S)-limonene 7-monooxygenase, CYPIIC9, Cytochrome P-450MP, Cytochrome P450 MP-4, Cytochrome P450 MP-8, Cytochrome P450 PB-1, S-mephenytoin 4-hydroxylase

Organism: Homo sapiens
EC: 1.14.14.1, 1.14.14.53, 1.14.14.51, 1.14.14.52
Location: Peripheral membrane protein; Peripheral membrane protein; Endoplasmic reticulum membrane; Microsome membrane
General function: Involved in monooxygenase activity
Specific function: Cytochromes P450 are a group of heme-thiolate monooxygenases. In liver microsomes, this enzyme is involved in an NADPH-dependent electron transport pathway. It oxidizes a variety of structurally unrelated compounds, including steroids, fatty acids, and xenobiotics. This enzyme contributes to the wide pharmacokinetics variability of the metabolism of drugs such as S-warfarin, diclofenac, phenytoin, tolbutamide and losartan.
Domains: p450 (PF00067)

Associated metabolites:
Heme; NADP; NADPH; Sildenafil; Lansoprazole; Ibuprofen; Valdecoxib; Rosiglitazone; Imipramine; Pravastatin; Warfarin; Sertraline; Pantoprazole; Celecoxib; Perillyl alcohol; Androstenedione; Formic acid; Estrone; Estradiol (PMID 19934256); Testosterone (PMID 19934256); Linoleic acid; Arachidonic acid (PMID 20167001); Parathion; Oxygen; Formaldehyde; Caffeine (PMID 19515014, 19934256); all-trans-Retinoic acid; Paraxanthine; Valproic acid; Water; 5,6-Epoxy-8,11,14-eicosatrienoic acid; 8,9-Epoxyeicosatrienoic acid; Testosterone sulfate; Hydrogen sulfide; (+)-Limonene; (-)-trans-Carveol; 19-Hydroxyandrost-4-ene-3,17-dione; 7a-Hydroxytestosterone; 19-Oxotestosterone; 6-Hydroxymelatonin; 15(S)-HPETE; 14,15-Epoxy-5,8,11-eicosatrienoic acid; (-)-Limonene; 11,12-Epoxyeicosatrienoic acid; 16(R)-HETE; 11,12,15-THETA; 11H-14,15-EETA; 11,14,15-THETA; 9,10-Epoxyoctadecenoic acid; 12,13-EpOME; Codeine; Citalopram; 15H-11,12-EETA; 19-Oxoandrost-4-ene-3,17-dione; 19-Hydroxytestosterone; 19(S)-HETE; Ketoconazole; Melatonin (PMID 20167001); 13-HETE; 17-HETE; Vitamin D3 (PMID 19934256); Fluvoxamine (PMID 16910628, 19515014, 19934256); 4-Hydroxyvalsartan (PMID 19515014, 16192110, 19934256); Nicotine (PMID 19934256); Bortezomib (PMID 19515014, 19934256); Phentermine (PMID 19934256); Fluconazole (PMID 16141567, 8801056, 19934256); Pyrimethamine (PMID 19934256); 7-Hydroxyticlopidine (PMID 19515014, 19934256); Torasemide (PMID 19515014, 19934256); N-Desmethyleletriptan (PMID 19515014); Nelfinavir (PMID 19934256); Glimepiride (PMID 19515014, 19934256); Indinavir (PMID 19934256); Lovastatin (PMID 11523064, 19934256); Temazepam (PMID 19934256); 12-Hydroxynevirapine (PMID 19515014, 19934256); 3',4'-Dihydrodiol (PMID 8806399, 19515014, 15805193, 19934256, 11038165); Diethylstilbestrol (PMID 21553654); Sulfanilamide (PMID 19934256); Sulfisoxazole (PMID 19934256); Dicumarol (PMID 19934256); Theophylline (PMID 19934256); Lidocaine (PMID 19934256); Bexarotene (PMID 19934256); 4-ene-Valproic acid (PMID 19515014, 19934256); Floxuridine (PMID 11978162, 12625878); Tolcapone (PMID 19934256); Methadone (PMID 19934256); 5-Hydroxyomeprazole (PMID 19515014, 19934256); Terfenadine (PMID 19934256); Diltiazem (PMID 19934256); Trimethadione (PMID 19934256, 14651673, 9879636); Sulfadiazine (PMID 19934256); Mirtazapine (PMID 19934256); Progesterone (PMID 19515014, 19934256); Sorafenib (PMID 21350850); Alpha-hydroxyalprazolam (PMID 19515014); Secobarbital (PMID 19934256, 17558303); Promazine 5-sulfoxide (PMID 19515014); Trimethoprim (PMID 19934256); Teniposide (PMID 19934256); Chloramphenicol (PMID 19934256); Hydroxylansoprazole (PMID 19515014, 19934256); Quinine (PMID 8968357, 19934256); 5'-Hydroxylornoxicam (PMID 19515014, 9890159, 19934256); Tetrahydrocannabinol (PMID 19515014, 19934256); Montelukast (PMID 19515014); Hydroxycelecoxib (PMID 10749518, 19515014, 20167001, 19934256, 11259318); Zidovudine (PMID 19934256); Cimetidine (PMID 19934256); Haloperidol (PMID 19934256); Ritonavir (PMID 19934256); Cisplatin (PMID 19378397); 4-Hydroxycyclophosphamide (PMID 19515014, 19934256); Nortriptyline (PMID 19515014); Fluorouracil (PMID 19934256); Zafirlukast (PMID 19515014, 19934256); 5'-Hydroxypiroxicam (PMID 19515014, 9890159, 19934256); Bosentan (PMID 19515014, 19934256); Carbamazepine (PMID 19934256); Cinnarizine (PMID 19515014, 19934256); Sulfamethizole (PMID 19934256); Voriconazole (PMID 19515014, 19934256); 4'-Hydroxydiclofenac (PMID 20167001, 19515014, 19934256, 12065442, 8417277); Cisapride (PMID 19934256); Amodiaquine (PMID 19934256); Paramethadione (PMID 14651673); N-desmethylimatinib (PMID 19515014); Nicardipine (PMID 19934256); Efavirenz (PMID 19934256); Propoxyphene (PMID 19934256); O-Desmethylverapamil (D-702) (PMID 19515014, 19934256); Nilutamide (PMID 19934256); 2-Hydroxychlorpropamide (PMID 19515014, 19934256); Aprepitant (PMID 19934256); N-Desmethyltamoxifen (PMID 19515014, 19934256); E-3179 (PMID 10678291, 16029066, 19515014, 19934256, 11823761); Thioridazine (PMID 19934256); S-6-Hydroxywarfarin (PMID 19515014, 19934256); Amprenavir (PMID 19934256); Methazolamide (PMID 19934256); Delavirdine (PMID 19934256); Flurbiprofen (PMID 20167001, 19515014, 19934256, 11259318); Paroxetine (PMID 19515014, 19934256); Trimipramine (PMID 19934256); Nateglinide (PMID 19515014, 19934256); Hydroxyzileuton (PMID 19515014); Modafinil (PMID 19934256); Carbinoxamine (PMID 19934256); Tranylcypromine (PMID 15049511, 19934256); Dolasetron (PMID 19934256); 2-Oxoclopidogrel (PMID 19515014, 19934256); Methimazole (PMID 19934256); Mefenamic acid (PMID 19515014, 19934256); O-Desmethylnaproxen (PMID 19515014, 19934256); Primidone (PMID 19934256); O-Deethylated candesartan (PMID 9829158, 19515014, 19934256); Phenylbutazone (PMID 19934256); Meloxicam (PMID 9493314, 10381752, 19515014, 19934256); 4-Hydroxypropofol (PMID 19515014, 19934256); Disulfiram (PMID 19934256); 5-O-Desmethyldonepezil (PMID 19515014); Perphenazine (PMID 19934256); Terbinafine (PMID 19515014, 19934256); Dorzolamide (PMID 19934256); Suprofen (PMID 19515014, 19934256); Eprosartan (PMID 19934256); Sulfapyridine (PMID 19934256); Triazolam (PMID 19934256); Ethanol (PMID 19934256); Cocaine (PMID 19934256); Quinidine (PMID 19934256); Metronidazole (PMID 19934256); Salicylic acid (PMID 19515014); Zalcitabine (PMID 19934256); Aspirin (PMID 19934256); Phenprocoumon (PMID 19515014, 17192772, 19934256); Isoniazid (PMID 19934256); Desloratadine (PMID 19934256); Alosetron (PMID 19934256); Formoterol (PMID 17627976, 10671910); Dopamine (PMID 19934256); Oxaprozin (PMID 19934256); Tioconazole (PMID 19934256); Ketoprofen (PMID 19515014, 19934256); Glyburide (PMID 19515014, 19934256); Guanfacine (PMID 9396389, 6751332); Felodipine (PMID 19934256); Methoxyflurane (PMID 19934256); SR 49498 (PMID 19515014, 19934256); Probenecid (PMID 19934256); N-Dealkylated tolterodine (PMID 19515014, 19934256); Selegiline (PMID 19934256); Fenofibrate (PMID 19934256); cis,trans-5'-Hydroxythalidomide (PMID 19515014); Rifampin (PMID 19515014, 17639026, 19934256); Glipizide (PMID 19515014); Promethazine (PMID 19934256); Atazanavir (PMID 15585441); 6-Hydroxyfluvastatin (PMID 10064574, 19663817, 11368292, 19515014, 19934256); Leflunomide (PMID 19934256); Rosuvastatin (PMID 12481202, 17178259, 19515014, 19934256); Capecitabine (PMID 19934256); Miconazole (PMID 19934256); Nifedipine (PMID 19934256); Atovaquone (PMID 19934256); 7-Hydroxygliclazide (PMID 19515014); Tolbutamide (PMID 19515014, 19934256, 9578596); Bicalutamide (PMID 15509184); Proguanil (PMID 19934256); Pioglitazone (PMID 19934256); 8-Hydroxycarvedilol (PMID 19515014, 19934256); Sulfinpyrazone (PMID 19515014, 19934256); Doxepin (PMID 12360109, 12180536, 19934256); Dichlorphenamide (PMID 19934256); Trifluoroacetic acid (PMID 19934256); Moclobemide (PMID 19934256); Cyclizine (PMID 19934256); Idarubicin (PMID 19934256); 3-Dechloroethylifosfamide (PMID 16702183, 19515014, 19934256); Propafenone (PMID 19934256); Dexfenfluramine (PMID 19934256); Flecainide (PMID 19934256); Zopiclone (PMID 19515014, 19934256); Rifapentine (PMID 19934256); Anastrozole (PMID 19934256); Paclitaxel (PMID 19934256); Saquinavir (PMID 19934256); Dexamethasone (PMID 19515014, 19934256); Gemfibrozil (PMID 19934256); Arformoterol (PMID 17627976, 10671910); Lumiracoxib (PMID 19515014, 19934256); Fosphenytoin (PMID 19202563, 19515014, 11678778, 17375979); 3'-Hydroxyhexobarbital (PMID 19515014, 19934256); Mestranol (PMID 19515014, 9089421); Troleandomycin (PMID 8819299); Colchicine (PMID 19934256); Pranlukast (PMID 19934256); Acenocoumarol (PMID 19515014, 18698879, 15790782, 17596133, 16611310, 16869821, 16815313, 19934256); N-Desmethylaminopyrine (PMID 19515014, 19934256); 3-Hydroxymethylantipyrine (PMID 19515014, 19934256); Flunitrazepam (PMID 19934256); Quazepam (PMID 19934256); Lopinavir (PMID 19934256); 6-Hydroxymethyletoricoxib (PMID 19515014, 19934256); Rutin (PMID 19934256); Flunarizine (PMID 19515014, 19934256); Nilotinib (PMID 21184622, 20810928); Ximelagatran (PMID 19934256); Trabectedin (PMID 19515014, 19934256); Sulfadimethoxine (PMID 19934256); Sitaxentan (PMID 19335742, 18562303, 12065350); Agomelatine (PMID 19033480); Artemether; Nilvadipine (PMID 19934256); Fospropofol (PMID 9771309); Lornoxicam (PMID 16118328, 17022718, 15606435, 10640513, 8857077, 19515014, 19934256); Sulfaphenazole (PMID 19934256); Niclosamide (PMID 11124226); Sulfamoxole (PMID 9293615); (+)-trans-Carveol

Pathways:
Arachidonic acid metabolism (map00590); Caffeine Metabolism (SMP00028); Celecoxib Action Pathway (SMP00096); Celecoxib Metabolism Pathway (SMP00644); Chemical carcinogenesis - DNA adducts (map05204); Clopidogrel Action Pathway (SMP00260); Clopidogrel Metabolism Pathway (SMP00610); Cyclophosphamide Action Pathway (SMP00447); Cyclophosphamide Metabolism Pathway (SMP00604); Doxepin Metabolism Pathway (SMP00641); Drug metabolism - cytochrome P450 (map00982); Fluoxetine Action Pathway (SMP00426); Fluoxetine Metabolism Pathway (SMP00646); Ibuprofen Action Pathway (SMP00086); Ibuprofen Metabolism Pathway (SMP00590); Ifosfamide Action Pathway (SMP00448); Ifosfamide Metabolism Pathway (SMP00605); Linoleic acid metabolism (map00591); Metabolism of xenobiotics by cytochrome P450 (map00980); Nevirapine Metabolism Pathway (SMP00642); Phenytoin (Antiarrhythmic) Action Pathway (SMP00327); Retinol metabolism (map00830); Rosiglitazone Metabolism Pathway (SMP00653); Serotonergic synapse (map04726); Sorafenib Metabolism Pathway (SMP00648); Valproic Acid Metabolism Pathway (SMP00635)

Gene Ontology:
Biological process: oxidative demethylation; steroid metabolic process; xenobiotic metabolic process; urea metabolic process; monoterpenoid metabolic process; monocarboxylic acid metabolic process; exogenous drug catabolic process
Cellular component: endoplasmic reticulum membrane
Function: cation binding; catalytic activity; binding; metal ion binding; transition metal ion binding; oxidoreductase activity; electron carrier activity; iron ion binding; monooxygenase activity; heme binding; ion binding
Molecular function: caffeine oxidase activity; iron ion binding; drug binding; (S)-limonene 7-monooxygenase activity; (S)-limonene 6-monooxygenase activity; (R)-limonene 6-monooxygenase activity; electron carrier activity; steroid hydroxylase activity; heme binding
Process: metabolic process; oxidation reduction

References:
PMID 3243766, PMID 15469410, PMID 2827463, PMID 3697070, PMID 2963808, PMID 3032244, PMID 3196692, PMID 1445376, PMID 3079764, PMID 1857342, PMID 8809086, PMID 8215449, PMID 11950794, PMID 12861225, PMID 8946475, PMID 9110362, PMID 10739176, PMID 11455026, PMID 11926893